MNXR133192: prostaglandin-endoperoxide synthase

Reaction: 5-Hydroperoxypent-1-enylbenzene + guaiacol = Oxidized guaiacol + Reduced 5-hydroperoxypent-1-enylbenzene
Not balanced or not checked.
Compounds:
- 5-Hydroperoxypent-1-enylbenzene (MNXM166554; sabiorkM:21142), C11H14O2, charge 0, SMILES OOCCCC=CC1=CC=CC=C1
- guaiacol (MNXM731226; chebi:28591), C7H8O2, charge 0, SMILES COC1=CC=CC=C1O
- Oxidized guaiacol (MNXM168747; sabiorkM:21206)
- Reduced 5-hydroperoxypent-1-enylbenzene (MNXM168985; sabiorkM:21208), C11H14O2, charge 0, SMILES OOCCC/C=C/C1=CC=CC=C1
EC numbers: 1.14.99.1 (prostaglandin-endoperoxide synthase)

The same reaction in each source database:
- SABIO-RK 7104: Guaiacol + 5-Hydroperoxypent-1-enylbenzene = Oxidized guaiacol + Reduced 5-hydroperoxypent-1-enylbenzene
